Pathway figure: Increased Flux in Isoprenoids Metabolism in Response to Chloroquine
Paper: Leveraging the effects of chloroquine on resistant malaria parasites for combination therapies. Ana M. Untaroiu, et al. BMC Bioinformatics. 2019;20:186. PMC6466727, Fig. 4

Caption: Increased Flux in Isoprenoids Metabolism in Response to Chloroquine. Illustration of isoprenoid metabolism reactions showing increases in flux levels in both chloroquine-treated models versus untreated models (represented in grey). 1-deoxy-D-xylulose-5-phosphate synthase utilizes thiamine diphosphate as a cofactor (marked by dotted arrow). We also predict a shift in thiamine diphosphate production, where the de novo synthesis pathway (shown in white) and the import pathway (shown in solid black) is used during short- and long-term treatment, respectively. Pharmacologic inhibitors target isoprenoid metabolism (fosmidomycin, indicated in red). Connectivity to other metabolic pathways are shown (dotted lines)
